Circadian regulation of gene expression enabled by per2 Drer
GO-CAM causal activity model. Organism: Danio rerio.
Gene products: per2

Activities:
1. activity of per2 [PMID 34539343]
   is causally upstream of or within regulation of circadian rhythm [PMID 34539343]

2. activity of per2 [PMID 34539343]
   is causally upstream of or within circadian regulation of gene expression [PMID 34539343]